Candidate Homo sapiens genes, from OCR of the figure and alias matching: APC, TLR4, NLRP3, APCS, CD4, ANGPTL2, INS, INSR, MTOR

Caption: Summary of the mechanisms by which visceral obesity is a triggering factor for both systemic inflammation and insulin resistance (IR). Adopted from [28]. Strongly enlarged adipocytes in the obese visceral adipose tissue (AT) fail to maintain longer metabolic homeostasis because the lipid overload leads to endoplasmic reticulum stress, increased expression of the inflammation regulator NF-kB, and the production of inflammation-inducing signals [135]. This chronic metabolism-induced inflammation or meta-inflammation in obese AT activates the resident immune cells, including macrophages, B cells, T cells, and antigen-presenting cells (APCs) [145]. A high-fat diet (HFD), an increased flux of free fatty acids (FFAs) accumulating damage-associated molecular patterns (DAMPs) from necrotic AT, and hypoxia-induced factor 1 (HIF-1) trigger both innate and adaptive immune responses [135]. The resulting low-grade chronic AT inflammation manifests as significantly elevated levels of the pro-inflammatory adipokines and cytokines as well as through the overproduction of reactive oxygen species (ROS) [117,126,130,146,147,148,149,150]. Such an inflammatory environment interferes with insulin signaling via the insulin receptor (INSR) through antibodies/autoantibodies against both insulin (INS) and INSR [151,152]; tumor necrosis factor receptor (TNFR1) through the inhibition of tyrosine autophosphorylation (pY) within the INSR and/or serine/threonine phosphorylation (pS) of the insulin receptor substrates (IRSs) [152,153,154,155]; and receptors for other pro-inflammatory cytokines (Recs) through abnormal, similar to that observed for TNFR1 signaling, phosphorylation of the INSR and IRSs [153,154,156]. Disrupted downstream signaling via the mitogen-activated protein kinase/extracellular signal-regulated kinase (MAPK/ERK) and phosphoinositide 3-kinase/protein kinase B/mammalian target of rapamycin (PI3K/AKT/mTOR) pathways eventually lead to IR. The resulting hyperglycemia may increase the inflammatory response by itself and lead to systemic inflammation [157,158,159]. The remaining abbreviations: ANGPTL2—angiopoietin-like 2 protein; IL-1, IL-6, IL-8, IL-12, IL-18—the respective interleukins; MCP-1—monocyte chemoattractant protein-1 (also known as CCL2); NLRP3 inflammasome—leucine-rich repeat (LRR)-containing proteins (NLR) family member 3 inflammasome; SAAs—sulfur amino acids; TGFβ—transforming growth factor β
Paper: Potential Therapeutic Exploitation of G Protein-Coupled Receptor 120 (GPR120/FFAR4) Signaling in Obesity-Related Metabolic Disorders. Dariusz Szukiewicz, et al. Int J Mol Sci. 2025 Mar;26(6). PMC11941992, F3
Pathway figure: The mechanisms by which visceral obesity is a triggering factor for both systemic inflammation and insulin resistance (IR)
